Disease: Grange syndrome
KEGG disease H02224
Category: Congenital malformation

Grange syndrome comprises arterial stenoses with hypertension, brachysyndactyly, bone fragility, learning disability, and cardiac defects. It has been reported that mutations in YY1AP1 lead to Grange syndrome.

## Genes
YY1AP1 (YY1 associated protein 1)

## Classification
Human diseases in ICD-11 classification > 20 Developmental anomalies > Multiple developmental anomalies or syndromes > LD28  Syndromes with connective tissue involvement as a major feature

## Cross-references
ICD-11: LD28.Y
MeSH: C566529
OMIM: 602531

## References
Guo DC et al. Loss-of-Function Mutations in YY1AP1 Lead to Grange Syndrome and a Fibromuscular Dysplasia-Like Vascular Disease. Am J Hum Genet 100:21-30 (2017) doi:10.1016/j.ajhg.2016.11.008
Wallerstein R et al. A new case of Grange syndrome without cardiac findings. Am J Med Genet A 140:1316-20 (2006) doi:10.1002/ajmg.a.31125
